# Operon: arabinose activation (PW001878)

Organism: Escherichia coli K-12 MG1655
Source: ECMDB

## Proteins
DNA-directed RNA polymerase subunit alpha (rpoA, b3295, P0A7Z4); DNA-directed RNA polymerase subunit beta (rpoB, b3987, P0A8V2); DNA-directed RNA polymerase subunit beta' (rpoC, b3988, P0A8T7); L-arabinose isomerase (araA, b0062, P08202); L-ribulose-5-phosphate 4-epimerase (araD, b0061, P08203); Ribulokinase (araB, b0063, P08204)

## Metabolites
D-Arabinose